# RGD3

Organism: Saccharomyces cerevisiae S288C
Source: Gene Ontology annotations (SGD)

Regulated targets (1):
- RHO3 (S000001380), Rho family GTPase RHO3: target of GTPase activator activity, direct assay, during or as part of positive regulation of GTPase activity, PMID 32941095

Regulator gene: S000001225, Rgd3p
